MNXR116138: Q-cycle

Reaction: 2 PMF [side 1] + plastoquinol-9 [side 2] + 2 an oxidized plastocyanin [side 2] = 2 PMF [side 2] + 2 H(+) [side 2] + plastoquinone-9 [side 2] + 2 a reduced plastocyanin [side 2]
Mass and charge balanced. Transport between compartments.
EC numbers: 7.1.1.6 (plastoquinol--plastocyanin reductase); 7.1.1.f

The same reaction in each source database:
- MetaCyc PLASTOQUINOL--PLASTOCYANIN-REDUCTASE-RXN (Q-cycle): a plastoquinol [inside] + 2 an oxidized plastocyanin [inside] + 2 H+ [outside] => a plastoquinone [inside] + 2 a reduced plastocyanin [inside] + 4 H+ [inside]
- ModelSEED rxn47815: 2 H+ [outside] + Plastoquinol-9 [inside] + 2 Oxidized-Plastocyanins [inside] = 4 H+ [inside] + Plastoquinone A [inside] + 2 Plastocyanin-Reduced [inside]
